Target: MBP
Organism: Homo sapiens
Identifier: P02686
Protein name: Myelin basic protein

Regulation collected from pathway and interaction resources:
- MAPK1 (Mitogen-activated protein kinase 1) inhibits MBP [BioGRID, HINT, HPRD, PhosphoNetworks, PhosphoPoint, PhosphoSite, SIGNOR, SPIKE, iPTMnet, phosphoELM; PMID 10371216, 11258664, 12944901, 10464310, 10958680, 10978313, 11570821, 11983899, 12114318, 12588875, 14530346, 17255944, 17906618, 22778266, 8846788, 9596579, 12760422, 15380617, 9792705, 1939237, 16401070]
- MAPK3 (Mitogen-activated protein kinase 3) inhibits MBP [HINT, HPRD, PhosphoNetworks, PhosphoPoint, PhosphoSite, SIGNOR, iPTMnet, phosphoELM; PMID 11570821, 14530346, 17906618, 19910486, 21924351, 10339476, 1939237, 16401070]
- MAPK14 (Mitogen-activated protein kinase 14) acts on MBP [HINT, HPRD, PhosphoPoint; PMID 10708586, 10978313, 12429732, 17906618, 15728454]
- PRKCA (Protein kinase C alpha type) activates MBP [CA1, Cui2007, HINT, HPRD, PhosphoPoint, PhosphoSite, SIGNOR, Wang, iPTMnet; PMID 10460230, 15927069, 8375396, 2413024]
- PPP2CA (Serine/threonine-protein phosphatase 2A catalytic subunit alpha isoform) acts on MBP [DEPOD; PMID 10866685, 16895907, 9644267]
- PPP2CB (Serine/threonine-protein phosphatase 2A catalytic subunit beta isoform) acts on MBP [DEPOD; PMID 10866685, 16895907, 9644267]
- PRKCZ (Protein kinase C zeta type) acts on MBP [BioGRID, HINT, HPRD, PhosphoPoint; PMID 21315177, 17639074, 10383403]
- SOX10 (Transcription factor SOX-10) activates MBP [SPIKE; PMID 11799060, 15523643, 18160645]
- BMP2K (BMP-2-inducible protein kinase) acts on MBP [HPRD, PhosphoPoint, SPIKE; PMID 11500515, 16713569]
- CLK1 (Dual specificity protein kinase CLK1) acts on MBP [HPRD, PhosphoPoint, SPIKE; PMID 8798720, 16713569]
- DYRK1B (Dual specificity tyrosine-phosphorylation-regulated kinase 1B) acts on MBP [HPRD, PhosphoPoint, SPIKE; PMID 10910078, 16713569]
- MAPK13 (Mitogen-activated protein kinase 13) acts on MBP [HPRD, PhosphoPoint, SPIKE; PMID 9207191, 16713569]
- MAPKAPK5 (MAP kinase-activated protein kinase 5) acts on MBP [HPRD, PhosphoPoint, SPIKE; PMID 9628874, 16713569]
- MKNK1 (MAP kinase-interacting serine/threonine-protein kinase 1) acts on MBP [HPRD, PhosphoPoint, SPIKE; PMID 9155018, 16713569]
- NEK9 (Serine/threonine-protein kinase Nek9) acts on MBP [HPRD, PhosphoPoint, SPIKE; PMID 11864968, 16713569]
- PPP1CA (Serine/threonine-protein phosphatase PP1-alpha catalytic subunit) acts on MBP [DEPOD; PMID 16585947, 8617739]
- PPP1CB (Serine/threonine-protein phosphatase PP1-beta catalytic subunit) acts on MBP [DEPOD; PMID 16585947, 8617739]
- PPP1CC (Serine/threonine-protein phosphatase PP1-gamma catalytic subunit) acts on MBP [DEPOD; PMID 16585947, 8617739]
- STK16 (Serine/threonine-protein kinase 16) acts on MBP [HPRD, PhosphoPoint, SPIKE; PMID 10947953, 16713569]
- STK39 (STE20/SPS1-related proline-alanine-rich protein kinase) acts on MBP [HPRD, PhosphoPoint, SPIKE; PMID 10980603, 16713569]
- STK4 (Serine/threonine-protein kinase 4) acts on MBP [HPRD, PhosphoPoint, SPIKE; PMID 7665586, 16713569]
- TLK2 (Serine/threonine-protein kinase tousled-like 2) acts on MBP [HPRD, PhosphoPoint, SPIKE; PMID 10523312, 16713569]
- TRPM7 (Transient receptor potential cation channel subfamily M member 7) acts on MBP [HPRD, PhosphoPoint, SPIKE; PMID 14594813, 16713569]
- UHMK1 (Serine/threonine-protein kinase Kist) inhibits MBP [PhosphoPoint, PhosphoSite, SIGNOR, iPTMnet, phosphoELM; PMID 10880969, 16401070]
- ADRB2 (Beta-2 adrenergic receptor) acts on MBP [Cellinker; PMID 28298427]
- CCR1 (C-C chemokine receptor type 1) acts on MBP [Cellinker; PMID 28298427]
- CDK12 (Cyclin-dependent kinase 12) acts on MBP [HPRD, PhosphoPoint; PMID 11683387]
- CNP (Myelin protein CNP) inhibits MBP [SIGNOR; PMID 28076777]
- DUSP11 (RNA/RNP complex-1-interacting phosphatase) acts on MBP [DEPOD; PMID 10347225]
- DUSP13B (Dual specificity protein phosphatase 13B) acts on MBP [DEPOD; PMID 10585869]
- DUSP22 (Dual specificity protein phosphatase 22) acts on MBP [DEPOD; PMID 12204117]
- DUSP23 (Dual specificity protein phosphatase 23) acts on MBP [DEPOD; PMID 15281913]
- FOXM1 (Forkhead box protein M1) acts on MBP [SPIKE; PMID 1696259]
- MAPK11 (Mitogen-activated protein kinase 11) acts on MBP [HPRD, PhosphoPoint; PMID 15728454]
- MAPK15 (Mitogen-activated protein kinase 15) acts on MBP [HPRD, PhosphoPoint; PMID 11875070]
- MELK (Maternal embryonic leucine zipper kinase) acts on MBP [HPRD, PhosphoPoint; PMID 16216881]
- PAK1 (Serine/threonine-protein kinase PAK 1) acts on MBP [CancerCellMap, HPRD, PhosphoPoint; PMID 14579272]
- PPP6C (Serine/threonine-protein phosphatase 6 catalytic subunit) acts on MBP [DEPOD; PMID 16895907]
- PRKACA (cAMP-dependent protein kinase catalytic subunit alpha) acts on MBP [HPRD, PhosphoPoint, PhosphoSite, SIGNOR, iPTMnet; PMID 2413024]
- PRKCD (Protein kinase C delta type) acts on MBP [HPRD, PhosphoPoint; PMID 11964256]
- PRKCI (Protein kinase C iota type) acts on MBP [HPRD, PhosphoPoint; PMID 10383403]
- PRKD1 (Serine/threonine-protein kinase D1) activates MBP [HPRD, PhosphoSite, Wang, iPTMnet; PMID 17939756]
- PTAFR (Platelet-activating factor receptor) acts on MBP [Cellinker; PMID 28298427]
- PTPN13 (Tyrosine-protein phosphatase non-receptor type 13) acts on MBP [DEPOD; PMID 7929060]
- RPS6KA5 (Ribosomal protein S6 kinase alpha-5) acts on MBP [HPRD, PhosphoPoint; PMID 9873047]
- SRPK1 (SRSF protein kinase 1) acts on MBP [HPRD, PhosphoPoint; PMID 10390541]
- TLK1 (Serine/threonine-protein kinase tousled-like 1) acts on MBP [HPRD, PhosphoPoint; PMID 10523312]
- Signalling regulators without a cited paper, each activates MBP: CDKN1A, EDN1, IL2, MMP3, MMP9, NTF3, STK26 [Wang]; SNX6 [Cui2007, Wang]
- Signalling regulators without a cited paper, each inhibits MBP: FGF2, TGFB1 [Wang]
- Signalling regulators without a cited paper, each acts on MBP: ROCK1, ROCK2 [PhosphoPoint]
- SP1 (Transcription factor Sp1) induces transcription of MBP [ExTRI, NTNU.Curated, PAZAR, DoRothEA confidence D; PMID 10457364, 12773549, 15523643, 15695521, 17403142, 19145069, 20882567, 1690988, 1696259, 1698607]
- SOX10 (Transcription factor SOX-10) induces transcription of MBP [ExTRI, TFe, TRRUST, DoRothEA confidence A; PMID 11734543, 12643284, 15523643, 18160645, 23874858]
- FOXM1 (Forkhead box protein M1) regulates transcription of MBP [PAZAR, ReMap, DoRothEA confidence B; PMID 1690988, 1696259, 1698607]
- AR (Androgen receptor) induces transcription of MBP [ExTRI, HTRIdb; PMID 7657701, 20610535]
- FOSB+JUN complex represses transcription of MBP [ExTRI, NTNU.Curated; PMID 11226757, 20720108]
- FOSB+JUNB complex represses transcription of MBP [ExTRI, NTNU.Curated; PMID 11226757, 20720108]
- FOSB+JUND complex represses transcription of MBP [ExTRI, NTNU.Curated; PMID 11226757, 20720108]
- FOSL1+JUN complex represses transcription of MBP [ExTRI, NTNU.Curated; PMID 11226757, 20720108]
- FOSL1+JUNB complex represses transcription of MBP [ExTRI, NTNU.Curated; PMID 11226757, 20720108]
- FOSL1+JUND complex represses transcription of MBP [ExTRI, NTNU.Curated; PMID 11226757, 20720108]
- FOSL2+JUN complex represses transcription of MBP [ExTRI, NTNU.Curated; PMID 11226757, 20720108]
- FOSL2+JUNB complex represses transcription of MBP [ExTRI, NTNU.Curated; PMID 11226757, 20720108]
- FOSL2+JUND complex represses transcription of MBP [ExTRI, NTNU.Curated; PMID 11226757, 20720108]
- FOS+JUN complex represses transcription of MBP [ExTRI, NTNU.Curated; PMID 11226757, 20720108]
- FOS+JUNB complex represses transcription of MBP [ExTRI, NTNU.Curated; PMID 11226757, 20720108]
- FOS+JUND complex represses transcription of MBP [ExTRI, NTNU.Curated; PMID 11226757, 20720108]
- GATA1 (Erythroid transcription factor) induces transcription of MBP [ExTRI, NTNU.Curated; PMID 10438731, 9558404]
- JUN complex represses transcription of MBP [ExTRI, NTNU.Curated; PMID 11226757, 20720108]
- JUN (Transcription factor Jun) represses transcription of MBP [ExTRI, NTNU.Curated; PMID 11226757, 20720108]
- JUNB complex represses transcription of MBP [ExTRI, NTNU.Curated; PMID 11226757, 20720108]
- JUNB+JUND complex represses transcription of MBP [ExTRI, NTNU.Curated; PMID 11226757, 20720108]
- JUND complex represses transcription of MBP [ExTRI, NTNU.Curated; PMID 11226757, 20720108]
- JUN+JUNB complex represses transcription of MBP [ExTRI, NTNU.Curated; PMID 11226757, 20720108]
- JUN+JUND complex represses transcription of MBP [ExTRI, NTNU.Curated; PMID 11226757, 20720108]
- FOXP3 (Forkhead box protein P3) regulates transcription of MBP [HTRIdb; PMID 20554955]
- GATA2 (Endothelial transcription factor GATA-2) induces transcription of MBP [ExTRI, NTNU.Curated, PAZAR, DoRothEA confidence D; PMID 9558404]
- NF1 (Neurofibromin) regulates transcription of MBP [TRRUST; PMID 9765312]
- NFIB (Nuclear factor 1 B-type) induces transcription of MBP [ExTRI, GEREDB, TRRUST, DoRothEA confidence D; PMID 1699939]
- RXRG (Retinoic acid receptor RXR-gamma) induces transcription of MBP [SIGNOR; PMID 31390799]
- Transcription factors without a cited paper, each regulates transcription of MBP: E2F4 [PAZAR, RegNetwork, TRED, DoRothEA confidence A]; NFIC [HOCOMOCO, ReMap, RegNetwork, TRED, DoRothEA confidence B]
- Small molecules without a cited paper, each acts on MBP: 5865 [CancerDrugsDB]
- Phosphorylation at Ser8 by PRKACA [KEA; PMID 2413024]; PRKCA [KEA; PMID 2413024]
- Phosphorylation at Ser13 by PRKACA [KEA; PMID 2413024]; PRKCA [KEA; PMID 2413024]
- Phosphorylation at Thr36 by PRKACA [KEA; PMID 2413024]
- Phosphorylation at Ser57 by PRKACA [KEA; PMID 2413024]; PRKCA [KEA; PMID 2413024]
- Phosphorylation at Thr99 by MAPK1 [KEA, PhosphoNetworks; PMID 15380617, 1939237]; MAPK3 [KEA, PhosphoNetworks; PMID 1939237]
- Phosphorylation at Ser116 by PRKCA [KEA; PMID 2413024]
- Phosphorylation at Ser122 by PRKACA [KEA; PMID 2413024]; PRKCA [KEA; PMID 2413024]
- Phosphorylation at Thr125 by MAPK3 [KEA; PMID 1939237]; MAPK1 [KEA; PMID 1939237]
- Phosphorylation at Ser133 by PRKACA [KEA; PMID 2413024]; PRKCA [KEA; PMID 2413024]
- Phosphorylation at Ser141 by PRKACA [HPRD, KEA, PhosphoSite, SIGNOR; PMID 2413024]; PRKCA [HPRD, KEA, PhosphoSite, SIGNOR; PMID 2413024]
- Phosphorylation at Ser142 by PRKCA [KEA; PMID 2413024]
- Phosphorylation at Ser146 by PRKACA [HPRD, KEA, PhosphoSite, SIGNOR; PMID 2413024]; PRKCA [HPRD, KEA, PhosphoSite, SIGNOR; PMID 2413024]
- Phosphorylation at Ser148 by PRKACA [KEA; PMID 2413024]; PRKCA [KEA; PMID 2413024]
- Phosphorylation at Ser151 by PRKACA [KEA; PMID 2413024]; PRKCA [KEA; PMID 2413024]
- Phosphorylation at Ser152 by PRKCA [KEA; PMID 2413024]
- Phosphorylation at Ser153 by PRKACA [HPRD; PMID 2413024]; PRKCA [HPRD; PMID 2413024]
- Phosphorylation at Ser155 by UHMK1 [KEA; PMID 10880969]
- Phosphorylation at Ser159 by PRKACA [KEA; PMID 2413024]; PRKCA [KEA; PMID 2413024]
- Phosphorylation at Ser162 by PRKACA [KEA; PMID 2413024]; PRKCA [KEA; PMID 2413024]; PRKD1 [PhosphoSite]
- Phosphorylation at Ser166 by UHMK1 [KEA; PMID 10880969]
- Phosphorylation at Ser167 by PRKCA [KEA; PMID 2413024]
- Phosphorylation at Thr169 by PRKACA [HPRD, KEA, PhosphoSite, SIGNOR; PMID 2413024]
- Phosphorylation at Ser177 by PRKACA [KEA; PMID 2413024]; PRKCA [KEA; PMID 2413024]
- Phosphorylation at Ser178 by PRKCA [KEA; PMID 2413024]
- Phosphorylation at Ser181 by UHMK1 [KEA; PMID 10880969]
- Phosphorylation at Ser188 by PRKACA [KEA; PMID 2413024]; PRKCA [KEA; PMID 2413024]
- Phosphorylation at Ser190 by PRKACA [HPRD, KEA, SIGNOR; PMID 2413024]; PRKCA [HPRD, KEA, SIGNOR; PMID 2413024]
- Phosphorylation at Ser192 by UHMK1 [KEA; PMID 10880969]
- Phosphorylation at Thr229 by MAPK1 [HPRD, KEA, SIGNOR; PMID 12760422]
- Phosphorylation at Thr232 by MAPK1 [HPRD, KEA, PhosphoSite, SIGNOR, phosphoELM; PMID 12760422, 1939237, 16401070]; MAPK3 [HPRD, KEA, PhosphoSite, SIGNOR, phosphoELM; PMID 1939237, 16401070]
- Phosphorylation at Ser249 by PRKCA [HPRD, KEA, PhosphoSite, SIGNOR; PMID 2413024]
- Phosphorylation at Ser266 by PRKACA [HPRD, KEA, PhosphoSite, SIGNOR; PMID 2413024]; PRKCA [HPRD, KEA, PhosphoSite, SIGNOR; PMID 2413024]
- Phosphorylation at Ser285 by PRKCA [HPRD, KEA, PhosphoSite, SIGNOR; PMID 2413024]
- Phosphorylation at Ser295 by PRKACA [HPRD, KEA, PhosphoSite, SIGNOR; PMID 2413024]; PRKCA [HPRD, KEA, PhosphoSite, SIGNOR; PMID 2413024]; PRKD1 [HPRD, PhosphoSite]
- Phosphorylation at Ser299 by UHMK1 [KEA, SIGNOR, phosphoELM; PMID 10880969, 16401070]
- Binding partners, no direction known: APP [InnateDB, SPIKE; PMID 16049941, 17145710]; APTX [HPRD, SPIKE; PMID 16713569]; ATN1 [HPRD, SPIKE; PMID 16713569]; ATXN1 [HPRD, SPIKE; PMID 16713569]; CTDSP1 [HINT, HPRD, HuRI, IntAct, SPIKE; PMID 33961781, 14743429, 25416956, 31515488, 32296183, 16713569]; CTDSPL [HINT, HuRI; PMID 33961781]; HLA-DRA [HINT, HPRD, SPIKE; PMID 11080454, 11163233, 15821740, 16079912, 9782128, 16713569]; LRRK2 [BioGRID, HINT; PMID 17706965, 16269541, 17260967, 17584768, 19826009, 21806997]; MAG [HPRD, SPIKE; PMID 12237860, 16713569]; MMP7 [HPRD, SPIKE; PMID 8786845, 16713569]; PRMT5 [HPRD, SPIKE; PMID 11152681, 16713569]; RAN [HPRD, SPIKE; PMID 12101123, 16713569]

Intercellular roles and location: adhesion, cell adhesion, intracellular, plasma membrane